Organism: Escherichia coli K-12
EC: 2.6.1.62

Function:
Involved in transaminase activity. Catalyzes the transfer of the alpha-amino group from S- adenosyl-L-methionine (SAM) to 7-keto-8-aminopelargonic acid (KAPA) to form 7,8-diaminopelargonic acid (DAPA). It is the only animotransferase known to utilize SAM as an amino donor.

Enzyme or complex: 7,8-diaminonanoate transaminase (Adenosylmethionine-8-amino-7-oxononanoate aminotransferase, bioA, UniProt P12995)